RHEA:30679: D-cellobiose + H2O = beta-D-glucose + D-glucose

Left side:
- D-cellobiose [cellobiose]: CHEBI:17057; formula C12H22O11, charge 0; SMILES OC[C@H]1O[C@@H](O[C@H]2[C@H](O)[C@@H](O)C(O)O[C@@H]2CO)[C@H](O)[C@@H](O)[C@@H]1O
- H2O [water]: CHEBI:15377; formula H2O, charge 0; SMILES O
Right side:
- beta-D-glucose [β-D-glucose]: CHEBI:15903; formula C6H12O6, charge 0; SMILES OC[C@H]1O[C@@H](O)[C@H](O)[C@@H](O)[C@@H]1O
- D-glucose [D-glucopyranose]: CHEBI:4167; formula C6H12O6, charge 0; SMILES OC[C@H]1OC(O)[C@H](O)[C@@H](O)[C@@H]1O
Reaction SMILES (left to right): OC[C@H]1O[C@@H](O[C@H]2[C@H](O)[C@@H](O)C(O)O[C@@H]2CO)[C@H](O)[C@@H](O)[C@@H]1O.[H]O[H]>>OC[C@H]1O[C@@H](O)[C@H](O)[C@@H](O)[C@@H]1O.OC[C@H]1OC(O)[C@H](O)[C@@H](O)[C@@H]1O
Status: approved, chemically balanced.
Gene Ontology function: GO:0080079 cellobiose glucosidase activity
Cross-references: MetaCyc RXN-22894; KEGG R00026
Comment: Published in: "The configurations at the anomeric carbon of the reaction products of some digestive carbohydrases." Semenza, G., Curtius, H.-C., Raunhardt, O. & Muller, M. (1969) Carbohydr. Res.10, 417-428.

Enzymes curated in Swiss-Prot (4 proteins, 4 organisms):
- Homo sapiens (Human): LCT, Lactase/phlorizin hydrolase (P09848; physiological direction left-to-right; experimental; PMID:3929764)
- Rattus norvegicus (Rat): Lct, Lactase/phlorizin hydrolase (Q02401; physiological direction left-to-right; experimental; PMID:4752949)
- Oryctolagus cuniculus (Rabbit): LCT, Lactase/phlorizin hydrolase (P09849; physiological direction left-to-right; by similarity)
- Ovis aries (Sheep): LCT, Lactase/phlorizin hydrolase (W5PLZ6; physiological direction left-to-right; by similarity)

Literature: PMID:11106409, PMID:5774775, PMID:3929764, PMID:4752949
